MNXR187225: reaction in the MetaNetX namespace

Reaction: (11Z)-eicosenoyl-CoA + RH = (11Z)-icos-11-enoyl group + CoA
Not balanced or not checked.
Compounds:
- (11Z)-eicosenoyl-CoA (MNXM1103876; chebi:74069), C41H68N7O17P3S, charge -4, SMILES CCCCCCCC/C=C\CCCCCCCCCC(=O)SCCNC(=O)CCNC(=O)[C@H](O)C(C)(C)COP(=O)([O-])OP(=O)([O-])OC[C@H]1O[C@@H](N2C=NC3=C2N=CN=C3N)[C@H](O)[C@@H]1OP(=O)([O-])[O-]
- RH (MNXM730255; seedM:cpd11855), *, charge 0, SMILES [*]
- (11Z)-icos-11-enoyl group (MNXM55550; chebi:32427), C20H37O*, charge 0, SMILES [*]C(=O)CCCCCCCCC/C=C\CCCCCCCC
- CoA (MNXM727276; chebi:57287), C21H32N7O16P3S, charge -4, SMILES CC(C)(COP(=O)([O-])OP(=O)([O-])OC[C@H]1O[C@@H](N2C=NC3=C2N=CN=C3N)[C@H](O)[C@@H]1OP(=O)([O-])[O-])[C@@H](O)C(=O)NCCC(=O)NCCS

The same reaction in each source database:
- ModelSEED rxn47025: RH + Icosenoyl-CoA = CoA + CPD-17404
